Automatic matches of the figure's words to Homo sapiens gene names (unchecked): LPL

Caption: Hypothesized pathology of methionine deficiency in ileum mucosal immunity, and the latent pathway of liver and kidney injury. Methionine, an important methyl donor and source of sulfur, might influence protein synthesis and affect intestinal immunity. Under methionine deficiency, IELs and LPLs and submucosal T- and B-cell subsets were suppressed, which could be partially responsible for decreased levels of cytokines such as IL-2, IL-6, IL-10, LITAF, and IFN-γ. These phenomena contribute to ileum mucosal immunosuppression. As intestinal immunity plays a central role in the gut–liver–kidney axis, uncontrolled harmful bacteria might lead to abnormal liver and kidney function due to secretion of endotoxins. IELs, intraepithelial lymphocytes; LPLs, lamina propria lymphocytes.
Paper: Methionine Deficiency Affects Liver and Kidney Health, Oxidative Stress, and Ileum Mucosal Immunity in Broilers. Baolin Song, et al. Front Vet Sci. 2021;8:722567. PMC8493001, F7
Pathway figure: Methionine Deficiency Affects Liver and Kidney Health, Oxidative Stress, and Ileum Mucosal Immunity in Broilers
